# Somatostatin (SST, UniProt P61278)

Organism: Homo sapiens

## Function
Somatostatin inhibits the release of somatotropin

## Regulation
Calcium activates (+) Somatostatin